Organism: Homo sapiens

Regulation collected from pathway and interaction resources:
Signalling regulators without a cited paper, each acts on [this gene product]: CHEK1 [PhosphoSite, iPTMnet]
FOXP3 (Forkhead box protein P3) regulates transcription of [this gene product] [HTRIdb; PMID 20554955]
Phosphorylation at Thr812 by CHEK1 [PhosphoSite]
Phosphorylation at Thr839 by CHEK1 [PhosphoSite]

Intercellular roles and location: intracellular

Target: RBM26
Identifier: Q5T8P6
Protein name: RNA-binding protein 26